Pathway: FMN biosynthesis
Organism: Scheffersomyces stipitis (strain ATCC 58785 / CBS 6054 / NBRC 10063 / NRRL Y-11545) (Yeast) (Pichia stipitis)

Class: Cofactor biosynthesis

Sub-pathway: FMN from riboflavin (ATP route)
Step 1 of 1: Riboflavin kinase, gene FMN1, UniProt A3M0C9, EC 2.7.1.26
  riboflavin + ATP = FMN + ADP + H(+) [RHEA:14357]
  Cofactors: Zn(2+), Mg(2+)
  Function: Catalyzes the phosphorylation of riboflavin (vitamin B2) to form flavin mononucleotide (FMN) coenzyme.
